Histidine metabolism in an organism that the file does not name
Subsystem of OptFlux repository model iBP722, a genome-scale metabolic model of an organism that the file does not name. It holds 10 reactions and 10 genes.
The model file names no subsystems; reactions are grouped by the subsystem or pathway that their identifiers have in BiGG, VMH, KEGG or MetaCyc, so a group may be only a fragment of its pathway.

- L-Histidinol phosphate + 2-Oxoglutarate ⇌ L-Glutamate + 3-(Imidazol-4-yl)-2-oxopropyl phosphate in the cytosol. 5-Amino-2-oxopentanoate:2-oxoglutarate aminotransferase (EC 2.6.1.9), encoded by Asuc_0633 or Asuc_0923.
- L-Histidinol phosphate + H2O → L-Histidinol + Orthophosphate in the cytosol. L-Histidinol-phosphate phosphohydrolase (EC 3.1.3.15), encoded by Asuc_0634.
- H2O + L-Histidinol + 2 NAD+ ⇌ 2 NADH + L-Histidine + 2 H+ in the cytosol. L-histidinol:NAD+ oxidoreductase (EC 1.1.1.23), encoded by Asuc_0631.
- alpha-D-Ribose 5-phosphate + ATP → AMP + 5-Phospho-alpha-D-ribose 1-diphosphate in the cytosol. ATP:D-ribose-5-phosphate diphosphotransferase (EC 2.7.6.1), encoded by Asuc_1752.
- ATP + 5-Phospho-alpha-D-ribose 1-diphosphate → Diphosphate + 1-(5-Phospho-D-ribosyl)-ATP in the cytosol. 1-(5-phospho-D-ribosyl)-ATP:diphosphate phospho-alpha-D-ribosyl-transferase (EC 2.4.2.17), encoded by Asuc_0630.
- 1-(5-Phospho-D-ribosyl)-ATP + H2O → Diphosphate + Phosphoribosyl-AMP in the cytosol. Phosphoribosyl-ATP pyrophosphohydrolase (EC 3.6.1.31), encoded by Asuc_1770.
- Phosphoribosyl-AMP + H2O → 5-(5-Phospho-D-ribosylaminoformimino)-1-(5-phosphoribosyl)-imidazole-4-carboxamide in the cytosol. 1-(5-phospho-D-ribosyl)-AMP 1,6-hydrolase (EC 3.5.4.19), encoded by Asuc_1770.
- 5-(5-Phospho-D-ribosylaminoformimino)-1-(5-phosphoribosyl)-imidazole-4-carboxamide ⇌ N-(5'-Phospho-D-1'-ribulosylformimino)-5-amino-1-(5''-phospho-D-ribosyl)-4-imidazolecarboxamide in the cytosol. N-(5'-phospho-D-ribosylformimino)-5-amino-1- (5''-phospho-D-ribosyl)-4-imidazolecarboxamide ketol-isomerase (EC 5.3.1.16), encoded by Asuc_1768.
- N-(5'-Phospho-D-1'-ribulosylformimino)-5-amino-1-(5''-phospho-D-ribosyl)-4-imidazolecarboxamide + L-Glutamine → L-Glutamate + D-erythro-1-(Imidazol-4-yl)glycerol 3-phosphate + 1-(5'-Phosphoribosyl)-5-amino-4-imidazolecarboxamide in the cytosol. N-(5'-Phospho-D-1'-ribulosylformimino)-5-amino-1-(5''-phospho-D-ribosyl)-4-imidazolecarboxamide + L-Glutamine <=> D-erythro-1-(Imidazol-4-yl)glycerol 3-phosphate + 1-(5'-Phosphoribosyl)-5-amino-4-imidazolecarboxamide + L-Glutamate (EC 2.4.2.-, 4.1.3.-, 4.3.2.), encoded by Asuc_1766 or Asuc_1769.
- D-erythro-1-(Imidazol-4-yl)glycerol 3-phosphate → H2O + 3-(Imidazol-4-yl)-2-oxopropyl phosphate in the cytosol. D-erythro-1-(Imidazol-4-yl)glycerol 3-phosphate hydro-lyase (EC 4.2.1.19), encoded by Asuc_0634.